Reaction: H(+) (MNXM1) + NADPH (MNXM738702) + 3-Oxononadecanoyl Coenzyme A (MNXM744552) = NADP(+) (MNXM5) + 3-Hydroxynonadecanoyl Coenzyme A (MNXM744543)
Mass and charge balanced.

The same reaction in each source database:
- BiGG: Nicotinamide adenine dinucleotide phosphate + 3-Hydroxynonadecanoyl Coenzyme A = H+ + Nicotinamide adenine dinucleotide phosphate - reduced + 3-Oxononadecanoyl Coenzyme A
- VMH: h + Nicotinamide adenine dinucleotide phosphate - reduced + 3-Oxononadecanoyl Coenzyme A => Nicotinamide adenine dinucleotide phosphate + 3-Hydroxynonadecanoyl Coenzyme A

Names: Very-Long-Chain 3-Oxoacyl Coenzyme A Reductase

Source identifiers: BiGG HMR_2260, VMH HMR_2260
MetaNetX MNXR158476
